Transglutaminase superfamily, Transglutaminase
Organism: Homo sapiens
Source: UniProt family, family

Members (9):
EPB42, F13A1, TGM1, TGM2, TGM3, TGM4, TGM5, TGM6, TGM7